MNXR165870: histidine--tRNA ligase

Reaction: tRNA(His) (MNXM1091275) + L-histidine (MNXM1107769) + ATP (MNXM3) = diphosphate (MNXM11) + AMP (MNXM728294) + L-Histidyl-tRNA(His) (MNXM741219)
Not balanced or not checked.
Compounds:
- tRNA(His) (MNXM1091275; rheaG:9665)
- L-histidine (MNXM1107769; chebi:57595), C6H9N3O2, charge 0, SMILES [NH3+][C@@H](CC1=CNC=N1)C(=O)[O-]
- ATP (MNXM3; chebi:30616), C10H12N5O13P3, charge -4, SMILES NC1=NC=NC2=C1N=CN2[C@@H]1O[C@H](COP(=O)([O-])OP(=O)([O-])OP(=O)([O-])[O-])[C@@H](O)[C@H]1O
- diphosphate (MNXM11; chebi:33019), HO7P2, charge -3, SMILES [H]OP(=O)([O-])OP(=O)([O-])[O-]
- AMP (MNXM728294; chebi:456215), C10H12N5O7P, charge -2, SMILES NC1=NC=NC2=C1N=CN2[C@@H]1O[C@H](COP(=O)([O-])[O-])[C@@H](O)[C@H]1O
- L-Histidyl-tRNA(His) (MNXM741219; biggM:histrna), C16H19N8O4*, charge 0, SMILES [*]CC1OC(N2C=NC3=C2N=CN=C3N)C(OC(=O)C(N)CC2=CN=CN2)C1O
EC numbers: 6.1.1.21 (histidine--tRNA ligase)

The same reaction in each source database:
- Rhea 17313: tRNA(His) + L-histidine + ATP = L-histidyl-tRNA(His) + AMP + diphosphate + H(+)
